chromodomain-helicase-DNA-binding protein 9
KEGG ortholog K14438
Symbol: CHD9
EC: 5.6.2.-

Functional classification:
* KEGG Orthology (KO) > Brite Hierarchies > Protein families: genetic information processing > Chromosome and associated proteins
* Chromosome and associated proteins > Eukaryotic type > Chromatin remodeling factors > Other chromatin remodeling factors

Genes in model organisms:
* Homo sapiens (human): CHD9
* Mus musculus (house mouse): Chd9
* Rattus norvegicus (rat): Chd9
* Danio rerio (zebrafish): chd9

References:
* Shur I and Benayahu D. Characterization and functional analysis of CReMM, a novel chromodomain helicase DNA-binding protein. J Mol Biol 352:646-55 (2005) doi:10.1016/j.jmb.2005.06.049
